MNXR114683: aurachin-C-epoxide mutase

Reaction: aurachin C epoxide (MNXM148095) = 4-hydroxy-2-methyl-3-oxo-4-[(2E,6E)-farnesyl]-3,4-dihydroquinoline 1-oxide (MNXM162275)
Mass and charge balanced.
EC numbers: 1.14.13.222 (aurachin C monooxygenase/isomerase)

The same reaction in each source database:
- KEGG R11386 (aurachin-C-epoxide mutase): Aurachin C epoxide <=> 4-Hydroxy-2-methyl-3-oxo-4-[(2E,6E)-farnesyl]-3,4-dihydroquinoline 1-oxide
